# LRRC;Other
Organism: Homo sapiens
Source: Almen2009, classes

Members (54):
- AMIGO1, AMIGO2, AMIGO3, ELFN2, FLRT2, FLRT3, GP1BB, GP5, GP9, LINGO1, LINGO2, LINGO4, LRFN1, LRFN2, LRFN3, LRFN4, LRIG2, LRIG3, LRIT1, LRIT3, LRRC15, LRRC19, LRRC24, LRRC25, LRRC3, LRRC32, LRRC3B, LRRC3C, LRRC4, LRRC4B, LRRC4C, LRRC52, LRRC53, LRRC59, LRRC66, LRRN1, LRRN2, LRRN3, LRRN4, LRRTM1, LRRTM2, LRRTM4, LRTM1, LRTM2, NRROS, SLITRK1, SLITRK2, SLITRK3, SLITRK4, SLITRK5
- SLITRK6, TPBG, TRIL, VASN